# ytfE

Organism: Escherichia coli K-12 MG1655
Source: RegulonDB 14.5
Location: 4431321-4431983, reverse strand
Promoter sequences: the transcription start is the capital letter

Genes in order:
1. ytfE (b4209): [Fe-S] cluster repair protein YtfE

Transcription units:
- ytfE, from promoter ytfEp, start -26 from ytfE, sequence aagcctctgctacgtaagggttatagcttttgccttaaagatgcatttaaaatacatcttAtcttattaagaatgaggtat; activated by NarL-phosphorylated, NarP-phosphorylated; repressed by NsrR, FNR. Weak evidence.
